Organism: Rattus norvegicus (Rat)

Sub-pathway: alpha-D-glucosamine 6-phosphate from D-fructose 6-phosphate
Step 1 of 1: Glutamine--fructose-6-phosphate aminotransferase [isomerizing] 1, gene Gfpt1, UniProt P82808, EC 2.6.1.16
  D-fructose 6-phosphate + L-glutamine => D-glucosamine 6-phosphate + L-glutamate [RHEA:13237] PMID:10898949
  Regulation: Inhibited by 4,4'-dithiodipyridine.
  Function: Rate-limiting enzyme of the hexosamine biosynthetic pathway (HBP) that catalyzes the formation of glucosamine-6-phosphate from fructose-6-phosphate and glutamine, thereby controlling the flux of glucose into this pathway (PubMed:10898949). Inhibited by UDP-N-acetylglucosamine (UDP-GlcNAc) through a feedback loop. Fine-tunes the metabolic fluctuations of UDP-GlcNAc and its impacts on hyaluronan synthesis during tissue remodeling (By similarity). Via control of the HPB, regulates the availability of precursors for N- and O-linked protein glycosylation and modulates peripheral clock oscillation (By similarity).
  Evidence for the pathway: curator inference (PMID:10898949)
Step 1 of 1: Glutamine--fructose-6-phosphate aminotransferase [isomerizing] 2, gene Gfpt2, UniProt Q4KMC4, EC 2.6.1.16
  D-fructose 6-phosphate + L-glutamine = D-glucosamine 6-phosphate + L-glutamate [RHEA:13237]
  Function: Controls the flux of glucose into the hexosamine pathway. Most likely involved in regulating the availability of precursors for N- and O-linked glycosylation of proteins.
  Evidence for the pathway: by similarity

Pathway: UDP-N-acetyl-alpha-D-glucosamine biosynthesis (nucleotide-sugar biosynthesis) in Rattus norvegicus (Rat).
